# PTPRB
Organism: Homo sapiens
Protein name: Receptor-type tyrosine-protein phosphatase beta

Ligands in cell-cell communication lists:
- PTN (Pleiotrophin): listed by CellTalkDB, ConnectomeDB2025, EMBRACE (via LIANA), LIANA consensus, NicheNet v1, NicheNet v2, OmniPath ligrecextra, Pavlicev 2017, Ramilowski 2015, Raredon 2019, connectomeDB2020, iTALK; secreted ligand; inferred from the human pair; literature supported; NEGF; PMID 26198319, 22839765, 9660874, 16713569
- TNC (Tenascin): listed by CellTalkDB, Cellinker (via LIANA), ConnectomeDB2025, EMBRACE (via LIANA), LIANA consensus, LRdb, NicheNet v1, NicheNet v2, OmniPath ligrecextra, Ramilowski 2015, connectomeDB2020, iTALK; secreted ligand; literature supported; predicted; PMID 11313993
- MDK (Midkine): listed by EMBRACE (via LIANA), NicheNet v1, NicheNet v2, OmniPath ligrecextra, Pavlicev 2017, Ramilowski 2015, iTALK; putative; PMID 16713569
- CNTN1 (Contactin-1): listed by ConnectomeDB2025, NicheNet v1; predicted; PMID 9049255
- CDH2 (Cadherin-2): listed by NicheNet v1; predicted
- CDH5 (Cadherin-5): listed by NicheNet v1; predicted
- CNTNAP1 (Contactin-associated protein 1): listed by NicheNet v1; predicted
- Chloride ion: listed by MetaLinksDB; metabolite binding; score 800
- F11R (Junctional adhesion molecule A): listed by NicheNet v1; predicted
- Glycine: listed by MetaLinksDB; metabolite binding; score 445
- Polyethylene glycol: listed by MetaLinksDB; metabolite binding; score 800
- Sodium: listed by MetaLinksDB; metabolite binding; score 800
- VEGFA (Vascular endothelial growth factor A, long form): listed by NicheNet v1; predicted